# CGSSp9BS68_00442 regulon

Organism: Streptococcus pneumoniae SP9-BS68
Source: Abasy Atlas

Targets (4):
- CGSSp9BS68_02633, manganese ABC transporter, ATP-binding protein
- CGSSp9BS68_08162, transcriptional regulator, putative
- CGSSp9BS68_02628, putative manganese ABC transporter permease
- CGSSp9BS68_02623, ABC transporter, substrate binding lipoprotein
